Receptor: Klrb1b
Organism: Mus musculus
Protein name: Killer cell lectin-like receptor subfamily B member 1B allele A

Ligands in cell-cell communication lists:
- Clec2d (C-type lectin domain family 2 member D): listed by CellChatDB v2, CellTalkDB, ConnectomeDB2025, OmniPath ligrecextra; CLEC signalling; cell-cell contact; PMID 24223577, 25681346, 16751398, 14990792, 12858173, 29721382, 36028489, 26147876
- Clec2h (C-type lectin domain family 2 member H): listed by CellChatDB v2, OmniPath ligrecextra; CLEC signalling; cell-cell contact; PMID 24223577, 29721382, 14990792, 36028489, 26147876, 12858173
- Clec1b (C-type lectin domain family 1 member B): listed by LIANA mouse consensus
- Clec2e (C-type lectin domain family 2 member E): listed by CellChatDB v2; CLEC signalling; cell-cell contact; PMID 24223577
- Clec2f (C-type lectin domain family 2 member F): listed by CellChatDB v2; CLEC signalling; cell-cell contact; PMID 24223577
- Clec2g (C-type lectin domain family 2 member G): listed by CellChatDB v2; CLEC signalling; cell-cell contact; PMID 24223577
- Clec2i (C-type lectin domain family 2 member I): listed by CellChatDB v2; CLEC signalling; cell-cell contact; PMID 24223577
- F5CSM8: listed by OmniPath ligrecextra; PMID 24223577, 29721382, 14990792, 36028489, 26147876, 12858173
- H7BWZ4: listed by OmniPath ligrecextra; PMID 24223577, 29721382, 14990792, 36028489, 26147876, 12858173